# alcohol dehydrogenase class-P
KEGG ortholog K18857
Symbol: ADH1
EC: 1.1.1.1

Reactions catalysed:
* Primary alcohol + NAD+ <=> Aldehyde + NADH + H+ (R00623)
* Ethanol + NAD+ <=> Acetaldehyde + NADH + H+ (R00754)
* 3,4-Dihydroxyphenylethyleneglycol + NAD+ <=> 3,4-Dihydroxymandelaldehyde + NADH + H+ (R04880)
* 3-Hexenal + NADH + H+ <=> 3-Hexenol + NAD+ (R10783)

Pathways:
* Glycolysis / Gluconeogenesis (map00010)
* Fatty acid degradation (map00071)
* Tyrosine metabolism (map00350)
* alpha-Linolenic acid metabolism (map00592)
* Pyruvate metabolism (map00620)
* Metabolic pathways (map01100)
* Biosynthesis of secondary metabolites (map01110)
* Microbial metabolism in diverse environments (map01120)

Functional classification:
* Enzymes > 1. Oxidoreductases > 1.1  Acting on the CH-OH group of donors > 1.1.1  With NAD+ or NADP+ as acceptor > 1.1.1.1  alcohol dehydrogenase

Genes in model organisms:
* Arabidopsis thaliana (thale cress): AT1G32780, AT1G64710, ADH1, AT5G24760
* Oryza sativa japonica (Japanese rice): 4330090, 4348152, ADH1, adh2, 4350055

Cross-references:
* GO: 0004022

References:
* Chang C and Meyerowitz EM. Molecular cloning and DNA sequence of the Arabidopsis thaliana alcohol dehydrogenase gene. Proc Natl Acad Sci U S A 83:1408-12 (1986) PMID:2937058
